Organism: Homo sapiens
Source: CORUM
Cell line: in vitro
Purification: affinity chromatography technology; electron microscopy
Reference: PMID 16387659

Subunits (2):
- TIMM9 (translocase of inner mitochondrial membrane 9): Mitochondrial import inner membrane translocase subunit Tim9; 3 copies
- TIMM10 (translocase of inner mitochondrial membrane 10): Mitochondrial import inner membrane translocase subunit Tim10; 3 copies

Complex: Small TIM chaperone complex (TIMM9, TIMM10), mitochondrial
Tim9 and Tim10 are translocase components of the intermembrane space and are associated with TIM22 at the mitochondrial inner membrane. human fetal kidney cDNA expressed in E.coli
Synonyms: TIM9.10 complex
Functions: mitochondrial intermembrane space; mitochondrial transport; mitochondrial intermembrane space protein transporter complex
Disease: related to deafness-dystonia peptide 1 (DDP1)
